Pathway figure: Expression and function of Smad7 in autoimmune and inflammatory diseases
Paper: Expression and function of Smad7 in autoimmune and inflammatory diseases. Yiping Hu, et al. J Mol Med (Berl). 2021;99(9):1209-1220. PMC8367892, F1

Caption: Functional and structural features of the TGF-β/Smads pathway and the role of Smad7. TGF-β1 binding to its receptor II activates the TGF-β receptor type I kinase. TGF-β receptor type I then phosphorylates Smad2 and Smad3 (R-Smad). Smad2 and Smad3 are the critical mediators of TGF-β/Smads signaling in multiple diseases. Activated Smad2/3 combines with Smad4 to form a complex that is subsequently translocated into the nucleus. The resulting Smad complex incorporates different DNA-binding cofactors that confer target gene selectivity and influence the recruitment of either transcriptional coactivators or corepressors. Several hundred genes are regulated by TGF-β, including Smad7. Smad7 plays a negative regulatory role in the TGF-β/Smads signaling pathway by either inhibiting the activation of Smad2/3 activation or blocking the nuclear translocation of Smad2/3
